Organism: Desulfuromonadales
Source: RegPrecise 3
Regulator type: Transcription factor
Regulation mode: repressor (activator)
Genomes: Geobacter uraniumreducens Rf4 (1 genes); Geobacter sulfurreducens PCA (4 genes); Desulfuromonas acetoxidans DSM 684 (4 genes); Pelobacter carbinolicus str. DSM 2380 (8 genes); Pelobacter propionicus DSM 2379 (5 genes); Geobacter lovleyi SZ (6 genes); Geobacter sp. M21 (1 genes)
Most common sites: ATGCGTTATAATGTGCAAACTATAACGCTT, TATCGTTATGTCATGAAGGTTATAGCGTTT, TTGCGTTGTATAGCGTGGCATATAGCGTAA, ATTCGTTATATTTTCCCGGAGATAGCGCCC, GTTCGCTATATTCCGCGATTAACAACGTAT, CTTCGCTATATTGCGGCGATGATAACGATT

Regulated gene orthologs, most conserved first:
- modA (Molybdenum ABC transporter, periplasmic molybdenum-binding protein ModA (TC 3.A.1.8.1)): 5 of 7 genomes (Gura_3323, GSU2962, Pcar_2087, Ppro_1963, Glov_0449)
- modB (Molybdenum transport system permease protein ModB (TC 3.A.1.8.1)): 3 of 7 genomes (GSU2961, Pcar_2086, Glov_0451)
- modC (Molybdenum transport ATP-binding protein ModC (TC 3.A.1.8.1)): 3 of 7 genomes (GSU2960, Pcar_2085, Glov_0452)
- omp_mod (predicted TonB-dependent outer memberane transporter for molybdate): 3 of 7 genomes (Dace_2070, Pcar_2397, Ppro_1541)
- Dace2069 (Duplicated ATPase component Dace2069 of energizing module of predicted ECF transporter): 3 of 7 genomes (Dace_2069, Pcar_2396, Ppro_1540)
- Dace_2068 (Transmembrane component Dace_2068 of energizing module of predicted ECF transporter): 3 of 7 genomes (Dace_2068, Pcar_2395, Ppro_1539)
- Dace_2067 (Core component Dace_2067 of predicted ECF transporter): 3 of 7 genomes (Dace_2067, Pcar_2394, Ppro_1538)
- modD (Molybdenum transport system protein ModD): 2 of 7 genomes (GSU2963, Glov_0448)
- modE (Molybdate-responsive transcriptional regulator ModE): 2 of 7 genomes (Glov_0447, GM21_2529)

Regulog: ModE - Desulfuromonadales
Biological process: Molybdenum homeostasis
Effector: Molybdate
Regulator family: ModE
